Relations of Homo sapiens BST1 in PathBank, through Pathway Commons
The pairs below are inferred automatically from reactions and complexes. Any citations are for those, not for the pair itself.

BST1 catalyses a step that follows the step catalysed by DBH; GPD1; LDHA; MTHFR.
BST1 catalyses a step that precedes the step catalysed by ALDH6A1; AQP1; AQP2; AQP3; GCH1; GCHFR; LDHA; MAT2A; MAT2B.